Relations of Homo sapiens CLDN6 in Comparative Toxicogenomics Database, through Pathway Commons
Gene-to-gene relations here were derived automatically, often by joining two papers through a shared chemical. They need not mean that one gene acts on the other.

CLDN6 has its expression controlled by NOG [PMID 27188386].
CLDN6 is affected by 2,3,7,8-tetrachlorodibenzodioxine [PMID 20106945, 21632981, 32109520]; 5-azacytidine [PMID 18661270]; Licochalcone B [PMID 33647349]; N(alpha)-methyl-L-tryptophan [PMID 31054353]; N-methyl-4-phenylpyridinium [PMID 24810058]; S-(1,2-dichlorovinyl)-L-cysteine [PMID 35811015]; aristolochic acid A [PMID 33212167]; benzo[a]pyrene [PMID 27901495, 35870112]; bis(2-ethylhexyl) phthalate [PMID 31163220]; caffeine [PMID 35688186]; carbamazepine [PMID 25979313]; cisplatin [PMID 27392435]; diazinon [PMID 22964155]; dimethyl sulfoxide [PMID 18661270]; dorsomorphin [PMID 27188386]; entinostat [PMID 26272509, 27188386]; fonofos [PMID 22847954]; hydrogen peroxide [PMID 18661270]; lipopolysaccharide [PMID 35811015]; methylmercury chloride [PMID 26272509, 27188386]; mono(2-ethylhexyl) phthalate [PMID 22321834]; panobinostat [PMID 26272509, 27188386]; parathion [PMID 22847954]; phenylmercury acetate [PMID 26272509, 27188386]; terbufos [PMID 22847954].
CLDN6 is affected by testosterone [PMID 33359661]; tetracycline [PMID 28882639]; trichostatin A [PMID 18661270, 24935251, 26272509, 27188386]; triclosan [PMID 30510588, 34523531]; urethane [PMID 28818685]; valproic acid [PMID 23179753, 24383497, 26272509, 27188386, 28001369, 29154799].